Caption: A, The PI3K/AKT/mTOR pathway is tightly regulated by multiple feedback loops (dashed lines) to control growth factor signaling. B, Aberrant RTK signaling in tumor cells can override this regulation and addition of mTOR inhibitors C, can further increase activation of AKT. This occurs through multiple mechanisms including de-repression of the negative feedback loops whereby S6K induces degradation of IRS-1/2 (uncoupling RTK signaling to PI3K) and S6K inhibits the mTORC2 complex. D, We report that rapalog-induced activation of AKT can be blocked with the dual Src/c-Abl inhibitor, dasatinib; however the specific SFK(s) and directed downstream targets are unknown. As both Src kinase and mTOR pathway activity are found to be increased in breast cancer, these findings suggest pathway convergence that promotes tumor viability. This novel convergence reveals a potential vulnerability and supports the use of combinatorial agents that act downstream of RTKs. Abbreviations: RTKs, receptor tyrosine kinases; mTORC1, mammalian target of rapamycin complex 1; S6K, ribosomal S6 kinase; IRS-1/2, insulin receptor substrate 1/2 (IRS-1/2); mTORC2, mammalian target of rapamycin complex 2.
Paper: Combined SFK/mTOR inhibition prevents rapamycin-induced feedback activation of AKT and elicits efficient tumor regression. Jennifer L. Yori, et al. Cancer Res. ;74(17):4762-4771. PMC4155007, Figure 6
Pathway figure: Combined SFK/mTOR inhibition prevents rapamycin-induced feedback activation of AKT and elicits efficient tumor regression
